Pathway figure: Pharmacology in the Era of Targeted Therapies: The Case of PI3K Inhibitors
Paper: Pharmacology in the Era of Targeted Therapies: The Case of PI3K Inhibitors. Eneda Toska, et al. Clin Cancer Res. 2016 May 1;22(9):2099-2101. PMC4946572, F1

Caption: Scheduling PI3K inhibition for ER+ breast cancer: limitations and possible solutions.Receptor protein tyrosine kinase (RPTK) activation by growth factor stimulation results in the activation of phosphatidylinositol-3 kinase (PI3K) pathway, which can be inhibited by the pan PI3K inhibitor (GDC-0941). However, continuous administration of GDC-0941 leads to a low therapeutic index, significant toxicity and potential clonal selection of tumor cells resistant to therapy (left panel). Presented on the right panel, solutions include two possible options: 1) new scheduling alternatives of pan-PI3K inhibitors which can induce less toxicity while preserving efficacy or 2) the administration of PI3K alpha inhibitors. PI3K inhibition will be combined with the administration of fulvestrant to elicit robust anti-cancer effects in ER+/PIK3CA-mutant breast cancer.
